ubiquinol-8 biosynthesis (early decarboxylation) (MetaCyc pathway; reactions matched in BKMS-react)

- 2-polyprenyl-6-hydroxyphenol methylase (EC 2.1.1.222) [Escherichia coli K-12 ubiG]: S-adenosyl-L-methionine + 3-(all-trans-octaprenyl)benzene-1,2-diol = S-adenosyl-L-homocysteine + 2-methoxy-6-(all-trans-octaprenyl)phenol
   note: ubiG; The enzyme is involved in the pathway of ubiquinone-8 in Escherichia coli. COQ3 from human, yeast and rat also catalyse the reaction although this is not a step in biosynthesis of ubiquinone in these organisms |CITS: [10419476]|. The enzyme also catalyses the methylation of 3-demethylubiquinone-8 (this activity is classified as |FRAME: RXN-11758 "EC 2.1.1.64"|) |CITS: [8703953]|.; natural substrates
   ids: KEGG R04988; MetaCyc 2-OCTAPRENYL-6-OHPHENOL-METHY-RXN; BRENDA BS407324
- 3-demethylubiquinol 3-O-methyltransferase (EC 2.1.1.64) [Homo sapiens COQ3; Mus musculus Coq3; Saccharomyces cerevisiae S288C COQ3; Escherichia coli K-12 ubiG; Arabidopsis thaliana COQ3]: S-adenosyl-L-methionine + 3-demethylubiquinol-8 = S-adenosyl-L-homocysteine + ubiquinol-8
   note: natural substrates
   ids: MetaCyc DHHB-METHYLTRANSFER-RXN; BRENDA BS407327
- 2-methoxy-6-polyprenyl-1,4-benzoquinol methylase (EC 2.1.1.201) [Homo sapiens COQ5; Mus musculus Coq5; Saccharomyces cerevisiae S288C COQ5; Escherichia coli K-12 ubiE; Arabidopsis thaliana COQ5]: S-adenosyl-L-methionine + 2-methoxy-6-all trans-octaprenyl-1,4-benzoquinol = H+ + S-adenosyl-L-homocysteine + 6-methoxy-3-methyl-2-all-trans-octaprenyl-1,4-benzoquinol
   note: natural substrates
   ids: MetaCyc 2-OCTAPRENYL-METHOXY-BENZOQ-METH-RXN
- 4-hydroxybenzoate polyprenyltransferase (EC 2.5.1.39) [Homo sapiens COQ2, UBIAD1; Mus musculus Coq2, Ubiad1; Saccharomyces cerevisiae S288C COQ2; Escherichia coli K-12 ubiA; Arabidopsis thaliana PPT1]: octaprenyl diphosphate + 4-hydroxybenzoate = 4-hydroxy-3-octaprenylbenzoate + diphosphate
   note: UbiA; natural substrates
   ids: KEGG R05615; MetaCyc 4OHBENZOATE-OCTAPRENYLTRANSFER-RXN; BRENDA BS409991
- 4-hydroxy-3-polyprenylbenzoate decarboxylase (EC 4.1.1.98) [Escherichia coli K-12 ubiD]: 3-octaprenyl-4-hydroxybenzoate = 2-octaprenylphenol + CO2
   note: natural substrates
   ids: KEGG R04986; MetaCyc 3-OCTAPRENYL-4-OHBENZOATE-DECARBOX-RXN; BRENDA BS429727
- 2-polyprenylphenol 6-hydroxylase (EC 1.14.13.240) [Escherichia coli K-12 ubiI]: 2-Octaprenylphenol + Oxygen + NADPH + H+ <=> 2-Octaprenyl-6-hydroxyphenol + NADP+ + H2O
   note: natural substrates
   ids: KEGG R04987; MetaCyc 2-OCTAPRENYLPHENOL-HYDROX-RXN
-  (EC 1.14.13.M56): 2-methoxy-6-(all-trans-octaprenyl)phenol + dioxygen + NADPH + H+ = 2-methoxy-6-all trans-octaprenyl-1,4-benzoquinol + H2O + NADP+
   note: natural substrates
   ids: MetaCyc 2-OCTAPRENYL-6-METHOXYPHENOL-HYDROX-RXN
- 3-demethoxyubiquinol 3-hydroxylase (EC 1.14.99.60) [Saccharomyces cerevisiae S288C CAT5; Escherichia coli K-12 ubiF]: 6-methoxy-3-methyl-2-all-trans-octaprenyl-1,4-benzoquinol + dioxygen + reduced two electron carrier = 3-demethylubiquinol-8 + H2O + oxidized electron carrier
   note: natural substrates, generic
   ids: MetaCyc OCTAPRENYL-METHYL-METHOXY-BENZOQ-OH-RXN
Gene names in square brackets are Swiss-Prot proteins with that EC number.